# CBFA2/RUNX1 translocation partner 3
KEGG ortholog K22752
Symbol: CBFA2T3

[Functional classification]
* KEGG Orthology (KO) > Brite Hierarchies > Protein families: signaling and cellular processes > Domain-containing proteins not elsewhere classified
* Domain-containing proteins not elsewhere classified > Zinc finger domain-containing proteins > MYND-type zinc finger domain-containing proteins

[Genes in model organisms]
* Homo sapiens (human): CBFA2T3
* Mus musculus (house mouse): Cbfa2t3
* Rattus norvegicus (rat): Cbfa2t3
* Danio rerio (zebrafish): cbfa2t3

[References]
* Gamou T et al. The partner gene of AML1 in t(16;21) myeloid malignancies is a novel member of the MTG8(ETO) family. Blood 91:4028-37 (1998) PMID:9596646
